Organism: Homo sapiens

Regulation collected from pathway and interaction resources:
- CFAP53 (Cilia- and flagella-associated protein 53) activates [this gene product] [SIGNOR; PMID 33347437]
- FOXJ1 (Forkhead box protein J1) induces transcription of [this gene product] [SIGNOR; PMID 23822649]

Intercellular roles and location: ecm, intracellular

Target: DNAH11
Identifier: Q96DT5
Protein name: Dynein axonemal heavy chain 11